Reaction: 4 H2O + O2 + 4 Sulfur <-> 2 H+ + 2 Hydrogen sulfide + 2 HSO3- (SABIO-RK)